MNXR99391: Fatty-acid biosynthesis (n-C14:0ACP)

Reaction: malonyl-CoA (MNXM1106093) + Dodecanoyl-[acyl-carrier protein] (MNXM726234) + 2 NADPH (MNXM738702) = CO2 (MNXM13) + 2 NADP(+) (MNXM5) + CoA (MNXM727276) + myristoyl-[acyl-carrier protein] (MNXM728548) + H2O (WATER)
Not balanced or not checked.
Compounds:
- malonyl-CoA (MNXM1106093; chebi:57384), C24H33N7O19P3S, charge -5, SMILES CC(C)(COP(=O)([O-])OP(=O)([O-])OC[C@H]1O[C@@H](N2C=NC3=C2N=CN=C3N)[C@H](O)[C@@H]1OP(=O)([O-])[O-])[C@@H](O)C(=O)NCCC(=O)NCCSC(=O)CC(=O)[O-]
- Dodecanoyl-[acyl-carrier protein] (MNXM726234; keggC:C05223), C12H23OS*, charge 0, SMILES [*]SC(=O)CCCCCCCCCCC
- NADPH (MNXM738702; chebi:57783), C21H26N7O17P3, charge -4, SMILES NC(=O)C1=CN([C@@H]2O[C@H](COP(=O)([O-])OP(=O)([O-])OC[C@H]3O[C@@H](N4C=NC5=C4N=CN=C5N)[C@H](OP(=O)([O-])[O-])[C@@H]3O)[C@@H](O)[C@H]2O)C=CC1
- CO2 (MNXM13; chebi:16526), CO2, charge 0, SMILES O=C=O
- NADP(+) (MNXM5; chebi:58349), C21H25N7O17P3, charge -3, SMILES NC(=O)C1=CC=C[N+]([C@@H]2O[C@H](COP(=O)([O-])OP(=O)([O-])OC[C@H]3O[C@@H](N4C=NC5=C4N=CN=C5N)[C@H](OP(=O)([O-])[O-])[C@@H]3O)[C@@H](O)[C@H]2O)=C1
- CoA (MNXM727276; chebi:57287), C21H32N7O16P3S, charge -4, SMILES CC(C)(COP(=O)([O-])OP(=O)([O-])OC[C@H]1O[C@@H](N2C=NC3=C2N=CN=C3N)[C@H](O)[C@@H]1OP(=O)([O-])[O-])[C@@H](O)C(=O)NCCC(=O)NCCS
- myristoyl-[acyl-carrier protein] (MNXM728548; chebi:50651), C14H27OS*, charge 0, SMILES [*]SC(=O)CCCCCCCCCCCCC
- H2O (WATER; mnx:WATER), H2O, charge 0, SMILES [H]O[H]

The same reaction in each source database:
- BiGG FAS140ACP (Fatty-acid biosynthesis (n-C14:0ACP)): CO2 CO2 + Coenzyme A + H2O H2O + Myristoyl-ACP (n-C14:0ACP) + 2 Nicotinamide adenine dinucleotide phosphate = Dodecanoyl-ACP (n-C12:0ACP) + 3 H+ + Malonyl CoA C24H33N7O19P3S + 2 Nicotinamide adenine dinucleotide phosphate - reduced
